The Tetratricopeptide Repeat (Tpr1) Family (TC 8.A.13)
======================================================

Transporter Classification Database family. Class 8: Accessory Factors Involved in Transport; subclass 8.A: Auxiliary transport proteins.

The Tpr1 protein of Schizosaccharomyces pombe, when overproduced in S. cerevisiae exhibiting a Δtrk1,2 K+ uptake deficient phenotype, restored growth and inward K+ currents and currents of other alkali metal ions. The protein is 1039aas long and exhibits several 34aa TRP degenerate repeats that probably mediate protein-protein interactions. Many other proteins in eukaryotes, bacteria and arachaea are homologous. These homologues include a mouse phosphoprotein, a developmental protein in Dictyostelium, a cell division control protein of Borrelia burgdorferi, a gibberellin action negative regulator in Hordeum vulgare, and an Ο-linked N-acetyl glucosamine transferase of Methanobacterium thermoautotrophicum. These proteins are of widely varying sizes. The Tpr1 protein has been proposed to function as an auxillary protein, interacting with and activating K+ carriers.